Relations of Homo sapiens MTURN in Comparative Toxicogenomics Database, through Pathway Commons
This database curates links between chemicals and genes. Its gene-to-gene pairs are inferred by rule, often only because both genes are linked to the same chemical, so the cited papers may not show a direct effect.

MTURN has its expression controlled by INS [PMID 28628672]; NOG [PMID 27188386]; TP73.
MTURN has its state changed by AQP7 [PMID 11972053, 32406909]; AQP9 [PMID 11972053, 19341753, 32406909]; AS3MT [PMID 28537708, 32406909]; CTSL [PMID 23968587, 32406909]; GSTO1 [PMID 16930657, 32406909]; PNP [PMID 12928150, 19248796, 32406909]; SLCO1B1 [PMID 16479312, 32406909].
MTURN is affected by 3-isobutyl-1-methyl-7H-xanthine [PMID 28628672]; 4,4'-sulfonyldiphenol [PMID 28628672]; 5-aza-2'-deoxycytidine [PMID 23300844]; CGP 52608 [PMID 28238834]; Lactic Acid [PMID 30851411]; arsenite(3-) [PMID 32406909]; atrazine [PMID 22378314]; benzo[a]pyrene [PMID 27901495]; bisphenol A [PMID 25181051, 28628672, 29275510]; bisphenol F [PMID 28628672]; cadmium atom [PMID 35301059]; calcitriol [PMID 21592394]; cisplatin [PMID 23300844, 27392435]; cobalt dichloride [PMID 19320972]; cyclosporin A [PMID 20106945, 25562108]; dexamethasone [PMID 25047013, 28628672]; dicrotophos [PMID 28302478]; dorsomorphin [PMID 27188386]; indometacin [PMID 28628672]; isobutanol [PMID 29432896]; methylmercury chloride [PMID 28001369]; nickel atom [PMID 23195993, 25583101]; sirolimus [PMID 21245298]; testosterone [PMID 21592394]; trichostatin A [PMID 26272509, 27188386].
MTURN is affected by urethane [PMID 28818685]; valproic acid [PMID 25979313, 27188386]; zoledronic acid [PMID 24714768].
MTURN is in a complex with G3BP1; RORA.